Organism: Rattus norvegicus
Source: PhosphoSitePlus disease-associated sites

Proteins with other changes (1):
- Gne (glucosamine (UDP-N-acetyl)-2-epimerase/N-acetylmannosamine kinase): M712-p mutation of site; PMID 21873062

Disease: HIBM
